Methysergide
Homo sapiens, Comparative Toxicogenomics Database, MeSH D008784

Methysergide results in decreased activity of protein:
- ABCB4 (PMID 28437613)
